GSK2334470
Type: synthetic organic

Targets:
3-phosphoinositide dependent protein kinase 1 [PDPK1] (inhibitor, inhibition; pIC50 8.6; human; PMID 21341675)
aurora kinase A [AURKA] (inhibitor, inhibition; pIC50 5.0; human; PMID 21341675)
aurora kinase B [AURKB] (inhibitor, inhibition; pIC50 5.5; human; PMID 21341675)